7,8-Dihydro-7,8-dihydroxybenzo(a)pyrene 9,10-oxide (part 3 of 3)
Homo sapiens, Comparative Toxicogenomics Database, MeSH D015123

- pyrrolidine dithiocarbamic acid inhibits the reaction [7,8-Dihydro-7,8-dihydroxybenzo(a)pyrene 9,10-oxide results in increased phosphorylation of RELA protein] (PMID 24431215)
- SRT1720 inhibits the reaction [7,8-Dihydro-7,8-dihydroxybenzo(a)pyrene 9,10-oxide results in increased phosphorylation of RELA protein] (PMID 37436145)
- 6-chloro-2,3,4,9-tetrahydro-1H-carbazole-1-carboxamide promotes the reaction [7,8-Dihydro-7,8-dihydroxybenzo(a)pyrene 9,10-oxide results in decreased expression of SIRT1 protein] (PMID 37436145)
- SRT1720 inhibits the reaction [7,8-Dihydro-7,8-dihydroxybenzo(a)pyrene 9,10-oxide results in decreased expression of SIRT1 protein] (PMID 37436145)
- Deferoxamine affects the reaction [7,8-Dihydro-7,8-dihydroxybenzo(a)pyrene 9,10-oxide affects the expression of SLC7A11 protein] (PMID 36450496)
- ferrostatin-1 affects the reaction [7,8-Dihydro-7,8-dihydroxybenzo(a)pyrene 9,10-oxide affects the expression of SLC7A11 protein] (PMID 36450496)
- 6-chloro-2,3,4,9-tetrahydro-1H-carbazole-1-carboxamide promotes the reaction [7,8-Dihydro-7,8-dihydroxybenzo(a)pyrene 9,10-oxide results in increased expression of TLR4 mRNA] (PMID 37436145)
- 6-chloro-2,3,4,9-tetrahydro-1H-carbazole-1-carboxamide promotes the reaction [7,8-Dihydro-7,8-dihydroxybenzo(a)pyrene 9,10-oxide results in increased expression of TLR4 protein] (PMID 37436145)
- SRT1720 inhibits the reaction [7,8-Dihydro-7,8-dihydroxybenzo(a)pyrene 9,10-oxide results in increased expression of TLR4 mRNA] (PMID 37436145)
- SRT1720 inhibits the reaction [7,8-Dihydro-7,8-dihydroxybenzo(a)pyrene 9,10-oxide results in increased expression of TLR4 protein] (PMID 37436145)
- 4-(4-fluorophenyl)-2-(4-hydroxyphenyl)-5-(4-pyridyl)imidazole inhibits the reaction [7,8-Dihydro-7,8-dihydroxybenzo(a)pyrene 9,10-oxide results in increased expression of TP53 protein] (PMID 18085531)
- 7,8-Dihydro-7,8-dihydroxybenzo(a)pyrene 9,10-oxide results in increased expression of and results in increased phosphorylation of and results in increased localization of and results in increased activity of TP53 protein (PMID 18085531)
- 7,8-Dihydro-7,8-dihydroxybenzo(a)pyrene 9,10-oxide results in increased expression of and results in increased phosphorylation of TP53 protein (PMID 21983885)
- monomethylarsonous acid inhibits the reaction [7,8-Dihydro-7,8-dihydroxybenzo(a)pyrene 9,10-oxide results in increased expression of and results in increased phosphorylation of and results in increased localization of and results in increased activity of TP53 protein] (PMID 18085531)
- potassium chromate(VI) promotes the reaction [7,8-Dihydro-7,8-dihydroxybenzo(a)pyrene 9,10-oxide binds to TP53 gene] (PMID 12727806)
- TP53 protein affects the reaction [7,8-Dihydro-7,8-dihydroxybenzo(a)pyrene 9,10-oxide results in increased expression of TP53 protein] (PMID 21983885)
- TP53 protein affects the susceptibility to 7,8-Dihydro-7,8-dihydroxybenzo(a)pyrene 9,10-oxide (PMID 21983885)
- TPD52 protein affects the susceptibility to 7,8-Dihydro-7,8-dihydroxybenzo(a)pyrene 9,10-oxide (PMID 20416286)

Effects on cell and tissue processes:
- 7,8-Dihydro-7,8-dihydroxybenzo(a)pyrene 9,10-oxide results in increased apoptotic chromosome condensation, in Neurons, Cell Line, Tumor (PMID 36450496)
- 7,8-Dihydro-7,8-dihydroxybenzo(a)pyrene 9,10-oxide results in increased apoptotic process, in Placenta, Trophoblasts, Cell Line, Transformed (PMID 28529061)
- 7,8-Dihydro-7,8-dihydroxybenzo(a)pyrene 9,10-oxide affects the reaction [TRAF2 protein affects cell chemotaxis], in HCT116 Cells (PMID 39287666)
- 7,8-Dihydro-7,8-dihydroxybenzo(a)pyrene 9,10-oxide results in increased cell chemotaxis, in Bronchi, Cell Line, Transformed (PMID 34610339)
- 7,8-Dihydro-7,8-dihydroxybenzo(a)pyrene 9,10-oxide results in increased cell chemotaxis, in HCT116 Cells (PMID 39287666)
- 7,8-Dihydro-7,8-dihydroxybenzo(a)pyrene 9,10-oxide results in increased cell death, in Lymphocytes, Cell Line, Transformed (PMID 28593498)
- 7,8-Dihydro-7,8-dihydroxybenzo(a)pyrene 9,10-oxide affects the reaction [TRAF2 protein affects cell migration], in HCT116 Cells (PMID 39287666)
- 7,8-Dihydro-7,8-dihydroxybenzo(a)pyrene 9,10-oxide results in increased cell migration, in HCT116 Cells (PMID 39287666)
- 7,8-Dihydro-7,8-dihydroxybenzo(a)pyrene 9,10-oxide affects the reaction [TRAF2 protein affects cell population proliferation], in HCT116 Cells (PMID 39287666)
- 7,8-Dihydro-7,8-dihydroxybenzo(a)pyrene 9,10-oxide results in decreased cell population proliferation, in Bronchi, Epithelial Cells, Cell Line (PMID 34454013)
- 7,8-Dihydro-7,8-dihydroxybenzo(a)pyrene 9,10-oxide results in increased cell population proliferation, in HCT116 Cells (PMID 39287666)
- 7,8-Dihydro-7,8-dihydroxybenzo(a)pyrene 9,10-oxide results in decreased cellular metabolic process, in Bronchi, Epithelial Cells, Cell Line (PMID 34454013)
- 7,8-Dihydro-7,8-dihydroxybenzo(a)pyrene 9,10-oxide results in decreased cellular metabolic process, in Neurons, Cell Line, Tumor (PMID 36450496)
- [benzyloxycarbonylvalyl-alanyl-aspartyl fluoromethyl ketone co-treated with 7,8-Dihydro-7,8-dihydroxybenzo(a)pyrene 9,10-oxide] results in decreased cellular metabolic process, in Neurons, Cell Line, Tumor (PMID 36450496)
- benzyloxycarbonylvalyl-alanyl-aspartyl fluoromethyl ketone inhibits the reaction [7,8-Dihydro-7,8-dihydroxybenzo(a)pyrene 9,10-oxide results in decreased cellular metabolic process], in Neurons, Cell Line, Tumor (PMID 36450496)
- [Deferoxamine co-treated with 7,8-Dihydro-7,8-dihydroxybenzo(a)pyrene 9,10-oxide] results in decreased cellular metabolic process, in Neurons, Cell Line, Tumor (PMID 36450496)
- Deferoxamine inhibits the reaction [7,8-Dihydro-7,8-dihydroxybenzo(a)pyrene 9,10-oxide results in decreased cellular metabolic process], in Neurons, Cell Line, Tumor (PMID 36450496)
- [ferrostatin-1 co-treated with 7,8-Dihydro-7,8-dihydroxybenzo(a)pyrene 9,10-oxide] results in decreased cellular metabolic process, in Neurons, Cell Line, Tumor (PMID 36450496)
- ferrostatin-1 inhibits the reaction [7,8-Dihydro-7,8-dihydroxybenzo(a)pyrene 9,10-oxide results in decreased cellular metabolic process], in Neurons, Cell Line, Tumor (PMID 36450496)
- [necrostatin-1 co-treated with 7,8-Dihydro-7,8-dihydroxybenzo(a)pyrene 9,10-oxide] results in decreased cellular metabolic process, in Neurons, Cell Line, Tumor (PMID 36450496)
- 7,8-Dihydro-7,8-dihydroxybenzo(a)pyrene 9,10-oxide results in decreased cellular response to DNA damage stimulus, in Bronchi, Epithelial Cells, Cell Line (PMID 34454013)
- [7,8-Dihydro-7,8-dihydroxybenzo(a)pyrene 9,10-oxide results in decreased cellular response to DNA damage stimulus] which results in increased abundance of benzo(a)pyrene-7,8-dihydrodiol-9,10-epoxide-DNA, in Bronchi, Epithelial Cells, Cell Line (PMID 34454013)
- 7,8-Dihydro-7,8-dihydroxybenzo(a)pyrene 9,10-oxide results in increased cellular response to DNA damage stimulus, in Blood (PMID 24269554)
- 7,8-Dihydro-7,8-dihydroxybenzo(a)pyrene 9,10-oxide results in increased cellular response to DNA damage stimulus, in Lymphocytes, Cell Line, Transformed (PMID 28593498)
- EIF4A3 protein inhibits the reaction [7,8-Dihydro-7,8-dihydroxybenzo(a)pyrene 9,10-oxide results in decreased cellular response to DNA damage stimulus], in Bronchi, Epithelial Cells, Cell Line (PMID 34454013)
- 7,8-Dihydro-7,8-dihydroxybenzo(a)pyrene 9,10-oxide results in increased DNA modification, in Hep G2 Cells (PMID 26238291)
- [POLK protein results in increased error-free translesion synthesis] which results in decreased susceptibility to 7,8-Dihydro-7,8-dihydroxybenzo(a)pyrene 9,10-oxide, in Precursor Cells, B-Lymphoid, Cell Line, Tumor (PMID 28077981)
- 7,8-Dihydro-7,8-dihydroxybenzo(a)pyrene 9,10-oxide results in increased ferroptosis, in Neurons, Cell Line, Tumor (PMID 36450496)
- 7,8-Dihydro-7,8-dihydroxybenzo(a)pyrene 9,10-oxide affects glutathione metabolic process, in Neurons, Cell Line, Tumor (PMID 36450496)
- [7,8-Dihydro-7,8-dihydroxybenzo(a)pyrene 9,10-oxide affects glutathione metabolic process] which results in decreased abundance of Glutathione, in Neurons, Cell Line, Tumor (PMID 36450496)
- [Deferoxamine co-treated with 7,8-Dihydro-7,8-dihydroxybenzo(a)pyrene 9,10-oxide] affects glutathione metabolic process, in Neurons, Cell Line, Tumor (PMID 36450496)
- [[Deferoxamine co-treated with 7,8-Dihydro-7,8-dihydroxybenzo(a)pyrene 9,10-oxide] affects glutathione metabolic process] which results in decreased abundance of Glutathione, in Neurons, Cell Line, Tumor (PMID 36450496)
- Deferoxamine inhibits the reaction [[7,8-Dihydro-7,8-dihydroxybenzo(a)pyrene 9,10-oxide affects glutathione metabolic process] which results in decreased abundance of Glutathione], in Neurons, Cell Line, Tumor (PMID 36450496)
- [ferrostatin-1 co-treated with 7,8-Dihydro-7,8-dihydroxybenzo(a)pyrene 9,10-oxide] affects glutathione metabolic process, in Neurons, Cell Line, Tumor (PMID 36450496)
- [[ferrostatin-1 co-treated with 7,8-Dihydro-7,8-dihydroxybenzo(a)pyrene 9,10-oxide] affects glutathione metabolic process] which results in decreased abundance of Glutathione, in Neurons, Cell Line, Tumor (PMID 36450496)
- ferrostatin-1 inhibits the reaction [[7,8-Dihydro-7,8-dihydroxybenzo(a)pyrene 9,10-oxide affects glutathione metabolic process] which results in decreased abundance of Glutathione], in Neurons, Cell Line, Tumor (PMID 36450496)
- 7,8-Dihydro-7,8-dihydroxybenzo(a)pyrene 9,10-oxide results in decreased glutathione peroxidase activity, in Neurons, Cell Line, Tumor (PMID 36450496)
- [Deferoxamine co-treated with 7,8-Dihydro-7,8-dihydroxybenzo(a)pyrene 9,10-oxide] results in decreased glutathione peroxidase activity, in Neurons, Cell Line, Tumor (PMID 36450496)
- Deferoxamine inhibits the reaction [7,8-Dihydro-7,8-dihydroxybenzo(a)pyrene 9,10-oxide results in decreased glutathione peroxidase activity], in Neurons, Cell Line, Tumor (PMID 36450496)
- [ferrostatin-1 co-treated with 7,8-Dihydro-7,8-dihydroxybenzo(a)pyrene 9,10-oxide] results in decreased glutathione peroxidase activity, in Neurons, Cell Line, Tumor (PMID 36450496)
- ferrostatin-1 inhibits the reaction [7,8-Dihydro-7,8-dihydroxybenzo(a)pyrene 9,10-oxide results in decreased glutathione peroxidase activity], in Neurons, Cell Line, Tumor (PMID 36450496)
- 7,8-Dihydro-7,8-dihydroxybenzo(a)pyrene 9,10-oxide results in increased inflammatory response, in Bronchi, Epithelial Cells, Cell Line (PMID 37436145)
- 7,8-Dihydro-7,8-dihydroxybenzo(a)pyrene 9,10-oxide affects iron ion homeostasis, in Neurons, Cell Line, Tumor (PMID 36450496)
- [7,8-Dihydro-7,8-dihydroxybenzo(a)pyrene 9,10-oxide affects iron ion homeostasis] which results in increased abundance of Iron, in Neurons, Cell Line, Tumor (PMID 36450496)
- Deferoxamine inhibits the reaction [[7,8-Dihydro-7,8-dihydroxybenzo(a)pyrene 9,10-oxide affects iron ion homeostasis] which results in increased abundance of Iron], in Neurons, Cell Line, Tumor (PMID 36450496)
- [ferrostatin-1 co-treated with 7,8-Dihydro-7,8-dihydroxybenzo(a)pyrene 9,10-oxide] affects iron ion homeostasis, in Neurons, Cell Line, Tumor (PMID 36450496)
- [[ferrostatin-1 co-treated with 7,8-Dihydro-7,8-dihydroxybenzo(a)pyrene 9,10-oxide] affects iron ion homeostasis] which results in increased abundance of Iron, in Neurons, Cell Line, Tumor (PMID 36450496)
- ferrostatin-1 inhibits the reaction [[7,8-Dihydro-7,8-dihydroxybenzo(a)pyrene 9,10-oxide affects iron ion homeostasis] which results in increased abundance of Iron], in Neurons, Cell Line, Tumor (PMID 36450496)
- 7,8-Dihydro-7,8-dihydroxybenzo(a)pyrene 9,10-oxide results in increased lncRNA transcription, in Trophoblasts, Cell Line (PMID 35038060)
- 7,8-Dihydro-7,8-dihydroxybenzo(a)pyrene 9,10-oxide results in increased miRNA catabolic process, in Trophoblasts, Cell Line (PMID 35038060)
- 7,8-Dihydro-7,8-dihydroxybenzo(a)pyrene 9,10-oxide results in decreased mitochondrion organization, in Neurons, Cell Line, Tumor, Mitochondria (PMID 36450496)
- 7,8-Dihydro-7,8-dihydroxybenzo(a)pyrene 9,10-oxide results in decreased myotube differentiation, in Muscle, Skeletal, Cells, Cultured (PMID 24431215)
- alpha-naphthoflavone inhibits the reaction [7,8-Dihydro-7,8-dihydroxybenzo(a)pyrene 9,10-oxide results in decreased myotube differentiation], in Muscle, Skeletal, Cells, Cultured (PMID 24431215)
- Fulvestrant inhibits the reaction [7,8-Dihydro-7,8-dihydroxybenzo(a)pyrene 9,10-oxide results in decreased myotube differentiation], in Muscle, Skeletal, Cells, Cultured (PMID 24431215)
- 7,8-Dihydro-7,8-dihydroxybenzo(a)pyrene 9,10-oxide results in increased negative regulation of cell population proliferation, in HEK293 Cells (PMID 30453383)
- 7,8-Dihydro-7,8-dihydroxybenzo(a)pyrene 9,10-oxide results in increased negative regulation of cell population proliferation, in Bronchi, Epithelial Cells, Cell Line, Transformed (PMID 30453383)
- 7,8-Dihydro-7,8-dihydroxybenzo(a)pyrene 9,10-oxide results in increased negative regulation of cell population proliferation, in Lymphoid Progenitor Cells, Cell Line, Tumor (PMID 34196753)
- 7,8-Dihydro-7,8-dihydroxybenzo(a)pyrene 9,10-oxide results in increased negative regulation of cell population proliferation, in Trophoblasts, Cell Line (PMID 35038060)
- ERCC1 gene SNP affects the reaction [7,8-Dihydro-7,8-dihydroxybenzo(a)pyrene 9,10-oxide results in increased negative regulation of cell population proliferation], in HEK293 Cells (PMID 30453383)
- ERCC1 gene SNP affects the reaction [7,8-Dihydro-7,8-dihydroxybenzo(a)pyrene 9,10-oxide results in increased negative regulation of cell population proliferation], in Bronchi, Epithelial Cells, Cell Line, Transformed (PMID 30453383)
- 7,8-Dihydro-7,8-dihydroxybenzo(a)pyrene 9,10-oxide results in increased negative regulation of filopodium assembly, in Trophoblasts, Cell Line (PMID 30011042)
- MIR194-2 affects the reaction [7,8-Dihydro-7,8-dihydroxybenzo(a)pyrene 9,10-oxide results in increased negative regulation of filopodium assembly], in Trophoblasts, Cell Line (PMID 30011042)
- 7,8-Dihydro-7,8-dihydroxybenzo(a)pyrene 9,10-oxide results in increased negative regulation of mitotic cell cycle, in Placenta, Trophoblasts, Cell Line, Transformed (PMID 28529061)
- 7,8-Dihydro-7,8-dihydroxybenzo(a)pyrene 9,10-oxide results in increased negative regulation of mitotic cell cycle, in Trophoblasts, Cell Line (PMID 35038060)
- 7,8-Dihydro-7,8-dihydroxybenzo(a)pyrene 9,10-oxide results in increased negative regulation of trophoblast cell migration, in Trophoblasts, Cell Line (PMID 30011042)
- 7,8-Dihydro-7,8-dihydroxybenzo(a)pyrene 9,10-oxide results in increased positive regulation of cell death, in Precursor Cells, B-Lymphoid, Cell Line, Tumor (PMID 28077981)
- POLK protein inhibits the reaction [7,8-Dihydro-7,8-dihydroxybenzo(a)pyrene 9,10-oxide results in increased positive regulation of cell death], in Precursor Cells, B-Lymphoid, Cell Line, Tumor (PMID 28077981)
- 7,8-Dihydro-7,8-dihydroxybenzo(a)pyrene 9,10-oxide results in decreased positive regulation of mitochondrial membrane potential, in Granulosa Cells (PMID 35940284)
- ramelteon inhibits the reaction [7,8-Dihydro-7,8-dihydroxybenzo(a)pyrene 9,10-oxide results in decreased positive regulation of mitochondrial membrane potential], in Granulosa Cells (PMID 35940284)
- 7,8-Dihydro-7,8-dihydroxybenzo(a)pyrene 9,10-oxide results in increased positive regulation of pyroptosis, in Cell Line, Epithelial Cells, Bronchi (PMID 35297523)
- 7,8-Dihydro-7,8-dihydroxybenzo(a)pyrene 9,10-oxide results in increased reactive oxygen species biosynthetic process, in Placenta, Trophoblasts, Cell Line, Transformed (PMID 28529061)
- 7,8-Dihydro-7,8-dihydroxybenzo(a)pyrene 9,10-oxide affects reactive oxygen species metabolic process, in Neurons, Cell Line, Tumor (PMID 36450496)
- [7,8-Dihydro-7,8-dihydroxybenzo(a)pyrene 9,10-oxide affects reactive oxygen species metabolic process] which results in increased abundance of Malondialdehyde, in Neurons, Cell Line, Tumor (PMID 36450496)
- [7,8-Dihydro-7,8-dihydroxybenzo(a)pyrene 9,10-oxide affects reactive oxygen species metabolic process] which results in increased abundance of Reactive Oxygen Species, in Neurons, Cell Line, Tumor (PMID 36450496)
- [Deferoxamine co-treated with 7,8-Dihydro-7,8-dihydroxybenzo(a)pyrene 9,10-oxide] affects reactive oxygen species metabolic process, in Neurons, Cell Line, Tumor (PMID 36450496)
- [[Deferoxamine co-treated with 7,8-Dihydro-7,8-dihydroxybenzo(a)pyrene 9,10-oxide] affects reactive oxygen species metabolic process] which results in increased abundance of Malondialdehyde, in Neurons, Cell Line, Tumor (PMID 36450496)
- [[Deferoxamine co-treated with 7,8-Dihydro-7,8-dihydroxybenzo(a)pyrene 9,10-oxide] affects reactive oxygen species metabolic process] which results in increased abundance of Reactive Oxygen Species, in Neurons, Cell Line, Tumor (PMID 36450496)
- Deferoxamine inhibits the reaction [[7,8-Dihydro-7,8-dihydroxybenzo(a)pyrene 9,10-oxide affects reactive oxygen species metabolic process] which results in increased abundance of Malondialdehyde], in Neurons, Cell Line, Tumor (PMID 36450496)
- Deferoxamine inhibits the reaction [[7,8-Dihydro-7,8-dihydroxybenzo(a)pyrene 9,10-oxide affects reactive oxygen species metabolic process] which results in increased abundance of Reactive Oxygen Species], in Neurons, Cell Line, Tumor (PMID 36450496)
- [ferrostatin-1 co-treated with 7,8-Dihydro-7,8-dihydroxybenzo(a)pyrene 9,10-oxide] affects reactive oxygen species metabolic process, in Neurons, Cell Line, Tumor (PMID 36450496)
- [[ferrostatin-1 co-treated with 7,8-Dihydro-7,8-dihydroxybenzo(a)pyrene 9,10-oxide] affects reactive oxygen species metabolic process] which results in increased abundance of Reactive Oxygen Species, in Neurons, Cell Line, Tumor (PMID 36450496)
- ferrostatin-1 inhibits the reaction [[7,8-Dihydro-7,8-dihydroxybenzo(a)pyrene 9,10-oxide affects reactive oxygen species metabolic process] which results in increased abundance of Malondialdehyde], in Neurons, Cell Line, Tumor (PMID 36450496)
- ferrostatin-1 inhibits the reaction [[7,8-Dihydro-7,8-dihydroxybenzo(a)pyrene 9,10-oxide affects reactive oxygen species metabolic process] which results in increased abundance of Reactive Oxygen Species], in Neurons, Cell Line, Tumor (PMID 36450496)
- 7,8-Dihydro-7,8-dihydroxybenzo(a)pyrene 9,10-oxide results in increased signal transduction in response to DNA damage, in HEK293 Cells (PMID 30453383)
- 7,8-Dihydro-7,8-dihydroxybenzo(a)pyrene 9,10-oxide results in increased signal transduction in response to DNA damage, in Bronchi, Epithelial Cells, Cell Line, Transformed (PMID 30453383)
- [7,8-Dihydro-7,8-dihydroxybenzo(a)pyrene 9,10-oxide results in increased signal transduction in response to DNA damage] which results in increased expression of H2AX protein modified form, in HEK293 Cells (PMID 30453383)
- [7,8-Dihydro-7,8-dihydroxybenzo(a)pyrene 9,10-oxide results in increased signal transduction in response to DNA damage] which results in increased expression of H2AX protein modified form, in Bronchi, Epithelial Cells, Cell Line, Transformed (PMID 30453383)
- ERCC1 gene SNP affects the reaction [7,8-Dihydro-7,8-dihydroxybenzo(a)pyrene 9,10-oxide results in increased signal transduction in response to DNA damage], in HEK293 Cells (PMID 30453383)
- ERCC1 gene SNP affects the reaction [7,8-Dihydro-7,8-dihydroxybenzo(a)pyrene 9,10-oxide results in increased signal transduction in response to DNA damage], in Bronchi, Epithelial Cells, Cell Line, Transformed (PMID 30453383)
- ERCC1 gene SNP affects the reaction [[7,8-Dihydro-7,8-dihydroxybenzo(a)pyrene 9,10-oxide results in increased signal transduction in response to DNA damage] which results in increased expression of H2AX protein modified form], in HEK293 Cells (PMID 30453383)
- ERCC1 gene SNP affects the reaction [[7,8-Dihydro-7,8-dihydroxybenzo(a)pyrene 9,10-oxide results in increased signal transduction in response to DNA damage] which results in increased expression of H2AX protein modified form], in Bronchi, Epithelial Cells, Cell Line, Transformed (PMID 30453383)
- 7,8-Dihydro-7,8-dihydroxybenzo(a)pyrene 9,10-oxide results in decreased superoxide dismutase activity, in Neurons, Cell Line, Tumor (PMID 36450496)
- [Deferoxamine co-treated with 7,8-Dihydro-7,8-dihydroxybenzo(a)pyrene 9,10-oxide] results in decreased superoxide dismutase activity, in Neurons, Cell Line, Tumor (PMID 36450496)
- Deferoxamine inhibits the reaction [7,8-Dihydro-7,8-dihydroxybenzo(a)pyrene 9,10-oxide results in decreased superoxide dismutase activity], in Neurons, Cell Line, Tumor (PMID 36450496)
- [ferrostatin-1 co-treated with 7,8-Dihydro-7,8-dihydroxybenzo(a)pyrene 9,10-oxide] results in decreased superoxide dismutase activity, in Neurons, Cell Line, Tumor (PMID 36450496)
- ferrostatin-1 inhibits the reaction [7,8-Dihydro-7,8-dihydroxybenzo(a)pyrene 9,10-oxide results in decreased superoxide dismutase activity], in Neurons, Cell Line, Tumor (PMID 36450496)
- 7,8-Dihydro-7,8-dihydroxybenzo(a)pyrene 9,10-oxide results in decreased wound healing, spreading of cells, in Placenta, Trophoblasts, Cell Line, Transformed (PMID 28529061)
